rga5
Schizosaccharomyces pombe, Gene Ontology annotations (PomBase)

Regulator gene: SPBC17F3.01c, Rho-type GTPase-activating protein Rga5

Regulated targets (1):
- rho1 (SPAC1F7.04), Rho family GTPase Rho1: target of GTPase activator activity, direct assay, PMID 12519200
